N,N'-monomethylenebis(pyridiniumaldoxime)
Macaca mulatta, Comparative Toxicogenomics Database, MeSH C005514

Interactions in context:
- N,N'-monomethylenebis(pyridiniumaldoxime) inhibits the reaction [cyclohexyl methylphosphonofluoridate results in decreased activity of ACHE protein] (PMID 18555982, 20096273)
- N,N'-monomethylenebis(pyridiniumaldoxime) inhibits the reaction [Paraoxon results in decreased activity of ACHE protein] (PMID 20971170)
- N,N'-monomethylenebis(pyridiniumaldoxime) inhibits the reaction [Sarin results in decreased activity of ACHE protein] (PMID 20096273)
- N,N'-monomethylenebis(pyridiniumaldoxime) inhibits the reaction [S-(N,N-diethylaminoethyl) isobutyl methylphosphothiolate results in decreased activity of ACHE protein] (PMID 18555982, 20096273)
- N,N'-monomethylenebis(pyridiniumaldoxime) inhibits the reaction [Soman results in decreased activity of ACHE protein] (PMID 18555982)
- N,N'-monomethylenebis(pyridiniumaldoxime) inhibits the reaction [tabun results in decreased activity of ACHE protein] (PMID 20096273)
- N,N'-monomethylenebis(pyridiniumaldoxime) inhibits the reaction [VX-agent results in decreased activity of ACHE protein] (PMID 20096273)
